Relations of Homo sapiens SYNJ1 in Comparative Toxicogenomics Database, through Pathway Commons
Gene-to-gene relations here were derived automatically, often by joining two papers through a shared chemical. They need not mean that one gene acts on the other.

SYNJ1 has its expression controlled by NOG [PMID 27188386].
SYNJ1 has its state changed by AQP7 [PMID 11972053, 32406909]; AQP9 [PMID 11972053, 19341753, 32406909]; AS3MT [PMID 28537708, 32406909]; CTSL [PMID 23968587, 32406909]; GSTO1 [PMID 16930657, 32406909]; PNP [PMID 12928150, 19248796, 32406909]; SLCO1B1 [PMID 16479312, 32406909].
SYNJ1 is affected by 17beta-hydroxy-5alpha-androstan-3-one [PMID 29581250]; 2,2',4,4'-Tetrabromodiphenyl ether [PMID 31675489]; 2,4,6-tribromophenol [PMID 31675489]; 2,4-dibromophenyl 2,4,6-tribromophenyl ether [PMID 31675489]; 3,3',5,5'-tetrabromobisphenol A [PMID 31675489]; Copper [PMID 24690739]; FR900359 [PMID 37730182]; N(alpha)-methyl-L-tryptophan [PMID 31054353]; all-trans-retinoic acid [PMID 33167477]; arsenite(3-) [PMID 32406909]; benzo[a]pyrene [PMID 34332006]; bisphenol A [PMID 31675489]; butanal [PMID 26079696]; caffeine [PMID 35688186]; carbamazepine [PMID 25979313]; cisplatin [PMID 27392435]; coumarin [PMID 35688186]; crocidolite asbestos [PMID 29523930]; cyclosporin A [PMID 25562108]; decabromodiphenyl ether [PMID 31675489]; disodium selenite [PMID 18175754]; disulfiram [PMID 24690739]; dorsomorphin [PMID 27188386]; doxorubicin [PMID 29803840]; ethyl methanesulfonate [PMID 23649840].
SYNJ1 is affected by formaldehyde [PMID 20655997, 23649840]; ivermectin [PMID 32959892]; lead(0) [PMID 28903495]; methyl methanesulfonate [PMID 23649840]; methylmercury chloride [PMID 28001369]; testosterone [PMID 33359661]; trichostatin A [PMID 24935251]; urethane [PMID 28818685]; valproic acid [PMID 23179753, 24935251, 26272509, 27188386, 28001369]; zoledronic acid [PMID 20977926].
SYNJ1 is in a complex with G3BP1.